Possible Homo sapiens genes, matched automatically to the figure's text: CCR5, IL9, IL6, IL4, IL22, IL10, HIF1A, IGF1, VDR, SHH
Possible Mus musculus genes, matched automatically to the figure's text: Ccr5, Il9, Il6, Il4, Il1, Il22, Il10, Hif1a, Igf1, Vdr, Shh

Caption: Relevant pathways for immune response and osteoarthritis (OA) identified by ingenuity pathway analysis (IPA) using the target genes of micro RNAs (miRNAs) of the three populations.
Paper: Immunomodulatory potential of secretome from cartilage cells and mesenchymal stromal cells in an arthritic context: From predictive fiction toward reality. Alessandra Colombini, et al. Front Med (Lausanne). 2022;9:992386. PMC9596769, F3
Pathway figure: Immunomodulatory potential of secretome from cartilage cells and mesenchymal stromal cells in an arthritic context: From predictive fiction toward reality
